Palmitic Acid (part 8 of 8)
Homo sapiens, Comparative Toxicogenomics Database, MeSH D019308

- Chloroquine inhibits the reaction [Resveratrol inhibits the reaction [Palmitic Acid results in increased positive regulation of sequestering of triglyceride]], in Hep G2 Cells (PMID 25943029)
- Chloroquine promotes the reaction [Palmitic Acid results in increased positive regulation of sequestering of triglyceride], in Hep G2 Cells (PMID 25943029)
- Palmitic Acid results in increased positive regulation of sequestering of triglyceride, in Hep G2 Cells (PMID 25943029)
- Resveratrol inhibits the reaction [Palmitic Acid results in increased positive regulation of sequestering of triglyceride], in Hep G2 Cells (PMID 25943029)
- Fenofibrate inhibits the reaction [[Fructose co-treated with Palmitic Acid] results in increased positive regulation of superoxide anion generation], in Hep G2 Cells, Mitochondria (PMID 32730863)
- [Fructose co-treated with Palmitic Acid] results in increased positive regulation of superoxide anion generation, in Hep G2 Cells, Mitochondria (PMID 32730863)
- Fenofibrate inhibits the reaction [[Fructose co-treated with Palmitic Acid] results in increased positive regulation of triglyceride biosynthetic process], in Hep G2 Cells (PMID 32730863)
- [Fructose co-treated with Palmitic Acid] results in increased positive regulation of triglyceride biosynthetic process, in Hep G2 Cells (PMID 32730863)
- [Oleic Acid co-treated with Palmitic Acid] results in increased positive regulation of triglyceride biosynthetic process, in Hep G2 Cells (PMID 38103844)
- Palmitic Acid results in increased positive regulation of triglyceride biosynthetic process, in Hep G2 Cells (PMID 27133527, 38431059)
- sarpogrelate inhibits the reaction [Palmitic Acid results in increased positive regulation of triglyceride biosynthetic process], in Hep G2 Cells (PMID 27133527)
- Sirolimus inhibits the reaction [Palmitic Acid results in increased positive regulation of triglyceride biosynthetic process], in Hep G2 Cells (PMID 27133527)
- Escin inhibits the reaction [[[Palmitic Acid co-treated with Oleic Acid] affects protein import into nucleus] which results in increased import of NFE2L2 protein], in Hep G2 Cells (PMID 36905866)
- [Palmitic Acid co-treated with Oleic Acid] affects protein import into nucleus, in Hep G2 Cells (PMID 36905866)
- [[Palmitic Acid co-treated with Oleic Acid] affects protein import into nucleus] which results in increased import of NFE2L2 protein, in Hep G2 Cells (PMID 36905866)
- Palmitic Acid results in increased protein lipidation involved in autophagosome assembly, in Granulosa Cells, Cell Line, Tumor (PMID 40023272)
- [Palmitic Acid results in increased protein lipidation involved in autophagosome assembly] which results in increased lipidation of MAP1LC3A protein, in Granulosa Cells, Cell Line, Tumor (PMID 40023272)
- [Palmitic Acid co-treated with Glucose] results in increased reactive nitrogen species metabolic process, in Hep G2 Cells (PMID 24451382)
- 3,3',4,5'-tetrahydroxystilbene inhibits the reaction [Palmitic Acid results in increased reactive oxygen species biosynthetic process], in Human Umbilical Vein Endothelial Cells (PMID 25815690)
- Palmitic Acid results in increased reactive oxygen species biosynthetic process, in Human Umbilical Vein Endothelial Cells (PMID 25815690)
- Palmitic Acid results in increased reactive oxygen species biosynthetic process, in Hep G2 Cells (PMID 30958623)
- tin protoporphyrin IX inhibits the reaction [3,3',4,5'-tetrahydroxystilbene inhibits the reaction [Palmitic Acid results in increased reactive oxygen species biosynthetic process]], in Human Umbilical Vein Endothelial Cells (PMID 25815690)
- 7-hydroxycoumarin inhibits the reaction [[Palmitic Acid affects reactive oxygen species metabolic process] which results in increased abundance of Reactive Oxygen Species], in Hep G2 Cells (PMID 34979142)
- acadesine inhibits the reaction [[[Glucose co-treated with Palmitic Acid] results in increased reactive oxygen species metabolic process] which results in increased abundance of Reactive Oxygen Species], in Kidney Tubules, Proximal, Cell Line, Transformed (PMID 39265716)
- Agmatine inhibits the reaction [[Palmitic Acid affects reactive oxygen species metabolic process] which results in increased abundance of Reactive Oxygen Species], in Microvessels, Endothelial Cells, Cell Line, Mitochondria (PMID 35747990)
- Arsenic promotes the reaction [[Palmitic Acid affects reactive oxygen species metabolic process] which results in increased abundance of Reactive Oxygen Species], in Hep G2 Cells, Intracellular Space (PMID 33736254)
- [[Cadmium Chloride results in increased abundance of Cadmium] which co-treated with Palmitic Acid] results in increased reactive oxygen species metabolic process, in Hep G2 Cells (PMID 39296152)
- [[[Cadmium Chloride results in increased abundance of Cadmium] which co-treated with Palmitic Acid] results in increased reactive oxygen species metabolic process] which results in increased abundance of Reactive Oxygen Species, in Hep G2 Cells (PMID 39296152)
- CNR1 protein affects the reaction [[[osteum co-treated with Palmitic Acid] affects reactive oxygen species metabolic process] which results in increased abundance of Reactive Oxygen Species], in Kidney Tubules, Proximal, Cell Line, Transformed (PMID 31454063)
- [[Cyclosporine co-treated with Palmitic Acid] results in decreased reactive oxygen species metabolic process] which results in decreased abundance of Reactive Oxygen Species, in Granulosa Cells, Cell Line, Tumor (PMID 40023272)
- decabromobiphenyl ether promotes the reaction [[[osteum co-treated with Palmitic Acid] affects reactive oxygen species metabolic process] which results in increased abundance of Reactive Oxygen Species], in Hep G2 Cells (PMID 34757160)
- dorsomorphin promotes the reaction [[[Glucose co-treated with Palmitic Acid] results in increased reactive oxygen species metabolic process] which results in increased abundance of Reactive Oxygen Species], in Kidney Tubules, Proximal, Cell Line, Transformed (PMID 39265716)
- Escin inhibits the reaction [[[Palmitic Acid co-treated with Oleic Acid] affects reactive oxygen species metabolic process] which results in increased abundance of Reactive Oxygen Species], in Hep G2 Cells (PMID 36905866)
- ginkgolide B inhibits the reaction [[[Palmitic Acid co-treated with Oleic Acid] affects reactive oxygen species metabolic process] which results in increased abundance of Reactive Oxygen Species], in Hep G2 Cells (PMID 32976958)
- [Glucose co-treated with Palmitic Acid] results in increased reactive oxygen species metabolic process, in Kidney Tubules, Proximal, Cell Line, Transformed (PMID 39265716)
- [[Glucose co-treated with Palmitic Acid] results in increased reactive oxygen species metabolic process] which results in increased abundance of Reactive Oxygen Species, in Kidney Tubules, Proximal, Cell Line, Transformed (PMID 39265716)
- Metformin inhibits the reaction [Palmitic Acid results in increased reactive oxygen species metabolic process], in Aorta, Endothelial Cells (PMID 24717679)
- MRI-1867 inhibits the reaction [[[osteum co-treated with Palmitic Acid] affects reactive oxygen species metabolic process] which results in increased abundance of Reactive Oxygen Species], in Kidney Tubules, Proximal, Cell Line, Transformed (PMID 31454063)
- N-(3-(aminomethyl)benzyl)acetamidine inhibits the reaction [[[osteum co-treated with Palmitic Acid] affects reactive oxygen species metabolic process] which results in increased abundance of Reactive Oxygen Species], in Kidney Tubules, Proximal, Cell Line, Transformed (PMID 31454063)
- NFE2L2 protein affects the reaction [ginkgolide B inhibits the reaction [[[Palmitic Acid co-treated with Oleic Acid] affects reactive oxygen species metabolic process] which results in increased abundance of Reactive Oxygen Species]], in Hep G2 Cells (PMID 32976958)
- [Oleic Acid co-treated with Palmitic Acid] promotes the reaction [Soot results in increased reactive oxygen species metabolic process], in Hep G2 Cells (PMID 24121055)
- [osteum co-treated with Palmitic Acid] affects reactive oxygen species metabolic process, in Kidney Tubules, Proximal, Cell Line, Transformed (PMID 31454063)
- [osteum co-treated with Palmitic Acid] affects reactive oxygen species metabolic process, in Hep G2 Cells (PMID 34757160)
- [[osteum co-treated with Palmitic Acid] affects reactive oxygen species metabolic process] which results in increased abundance of Reactive Oxygen Species, in Kidney Tubules, Proximal, Cell Line, Transformed (PMID 31454063)
- [[osteum co-treated with Palmitic Acid] affects reactive oxygen species metabolic process] which results in increased abundance of Reactive Oxygen Species, in Hep G2 Cells (PMID 34757160)
- [osteum co-treated with Palmitic Acid] promotes the reaction [[decabromobiphenyl ether affects reactive oxygen species metabolic process] which results in increased abundance of Reactive Oxygen Species], in Hep G2 Cells (PMID 34757160)
- Palmitic Acid affects reactive oxygen species metabolic process, in Hep G2 Cells, Intracellular Space (PMID 33736254)
- Palmitic Acid affects reactive oxygen species metabolic process, in Hep G2 Cells (PMID 34979142)
- Palmitic Acid affects reactive oxygen species metabolic process, in Microvessels, Endothelial Cells, Cell Line, Mitochondria (PMID 35747990)
- [Palmitic Acid affects reactive oxygen species metabolic process] which results in increased abundance of Reactive Oxygen Species, in Hep G2 Cells, Intracellular Space (PMID 33736254)
- [Palmitic Acid affects reactive oxygen species metabolic process] which results in increased abundance of Reactive Oxygen Species, in Hep G2 Cells (PMID 34979142)
- [Palmitic Acid affects reactive oxygen species metabolic process] which results in increased abundance of Reactive Oxygen Species, in Microvessels, Endothelial Cells, Cell Line, Mitochondria (PMID 35747990)
- [Palmitic Acid co-treated with Glucose] results in increased reactive oxygen species metabolic process, in Hep G2 Cells (PMID 24451382)
- [Palmitic Acid co-treated with Oleic Acid] affects reactive oxygen species metabolic process, in Hep G2 Cells (PMID 32976958, 36905866)
- [[Palmitic Acid co-treated with Oleic Acid] affects reactive oxygen species metabolic process] which results in increased abundance of Reactive Oxygen Species, in Hep G2 Cells (PMID 32976958, 36905866)
- Palmitic Acid promotes the reaction [[Arsenic affects reactive oxygen species metabolic process] which results in increased abundance of Reactive Oxygen Species], in Hep G2 Cells, Intracellular Space (PMID 33736254)
- Palmitic Acid results in increased reactive oxygen species metabolic process, in Aorta, Endothelial Cells (PMID 24717679)
- Palmitic Acid results in increased reactive oxygen species metabolic process, in Granulosa Cells, Cell Line, Tumor (PMID 40023272)
- [Palmitic Acid results in increased reactive oxygen species metabolic process] which results in increased abundance of Reactive Oxygen Species, in Granulosa Cells, Cell Line, Tumor (PMID 40023272)
- PPARGC1A protein affects the reaction [[[Glucose co-treated with Palmitic Acid] results in increased reactive oxygen species metabolic process] which results in increased abundance of Reactive Oxygen Species], in Kidney Tubules, Proximal, Cell Line, Transformed (PMID 39265716)
- Scopoletin inhibits the reaction [[Palmitic Acid affects reactive oxygen species metabolic process] which results in increased abundance of Reactive Oxygen Species], in Hep G2 Cells (PMID 34979142)
- TERT protein inhibits the reaction [[[Glucose co-treated with Palmitic Acid] results in increased reactive oxygen species metabolic process] which results in increased abundance of Reactive Oxygen Species], in Kidney Tubules, Proximal, Cell Line, Transformed (PMID 39265716)
- Palmitic Acid affects regulation of autophagy, in Hep G2 Cells (PMID 30208301)
- trigonelline inhibits the reaction [Palmitic Acid affects regulation of autophagy], in Hep G2 Cells (PMID 30208301)
- [Zoledronic Acid results in decreased regulation of fatty acid metabolic process] which results in increased uptake of and results in decreased oxidation of Palmitic Acid, in Kidney Tubules, Proximal, Epithelial Cells, Cell Line (PMID 28871336)
- 3-N-1(spermine)-7, 24-dihydroxy-5-cholestane 24-sulfate inhibits the reaction [[Palmitic Acid co-treated with Oleic Acid] affects regulation of mitochondrial membrane permeability involved in apoptotic process], in Hep G2 Cells, Mitochondria (PMID 32369900)
- [Palmitic Acid co-treated with Oleic Acid] affects regulation of mitochondrial membrane permeability involved in apoptotic process, in Hep G2 Cells, Mitochondria (PMID 32369900)
- [Cadmium Chloride results in increased abundance of Cadmium] promotes the reaction [Palmitic Acid affects regulation of mitochondrial membrane potential], in Hep G2 Cells, Mitochondria (PMID 39296152)
- [Glucose co-treated with Palmitic Acid] affects regulation of mitochondrial membrane potential, in Kidney Tubules, Proximal, Cell Line, Transformed, Mitochondria (PMID 39265716)
- [Oleic Acid co-treated with Palmitic Acid] affects regulation of mitochondrial membrane potential, in Liver, Cell Line, Mitochondria (PMID 37046073)
- Palmitic Acid affects regulation of mitochondrial membrane potential, in Hep G2 Cells (PMID 30958623)
- Palmitic Acid affects regulation of mitochondrial membrane potential, in Granulosa Cells, Cell Line, Tumor, Mitochondria (PMID 40023272)
- Palmitic Acid affects regulation of mitochondrial membrane potential, in Hep G2 Cells, Mitochondria (PMID 39296152)
- PPARGC1A protein affects the reaction [[Glucose co-treated with Palmitic Acid] affects regulation of mitochondrial membrane potential], in Kidney Tubules, Proximal, Cell Line, Transformed, Mitochondria (PMID 39265716)
- TERT protein inhibits the reaction [[Glucose co-treated with Palmitic Acid] affects regulation of mitochondrial membrane potential], in Kidney Tubules, Proximal, Cell Line, Transformed, Mitochondria (PMID 39265716)
- [Palmitic Acid co-treated with Arsenic] affects sarcosine metabolic process, in Hep G2 Cells (PMID 33736254)
- [[Palmitic Acid co-treated with Arsenic] affects sarcosine metabolic process] which results in increased abundance of Sarcosine, in Hep G2 Cells (PMID 33736254)
- Palmitic Acid results in increased serotonin biosynthetic process, in Hep G2 Cells (PMID 27133527)
- neohesperidin inhibits the reaction [Palmitic Acid results in decreased succinate dehydrogenase activity], in Hep G2 Cells, Mitochondria (PMID 32759940)
- Palmitic Acid results in decreased succinate dehydrogenase activity, in Hep G2 Cells, Mitochondria (PMID 32759940)
- SR18292 inhibits the reaction [neohesperidin inhibits the reaction [Palmitic Acid results in decreased succinate dehydrogenase activity]], in Hep G2 Cells, Mitochondria (PMID 32759940)
- [Glucose co-treated with Palmitic Acid] results in decreased succinate dehydrogenase (ubiquinone) activity, in Kidney Tubules, Proximal, Cell Line, Transformed, Mitochondria (PMID 39265716)
- Palmitic Acid results in increased superoxide anion generation, in Granulosa Cells, Cell Line, Tumor, Mitochondria (PMID 40023272)
- [Palmitic Acid results in increased superoxide anion generation] which results in increased abundance of Superoxides, in Granulosa Cells, Cell Line, Tumor, Mitochondria (PMID 40023272)
- ginkgolide B inhibits the reaction [[Palmitic Acid co-treated with Oleic Acid] results in decreased superoxide dismutase activity], in Hep G2 Cells (PMID 32976958)
- [Glucose co-treated with Palmitic Acid] results in decreased superoxide dismutase activity, in Kidney Tubules, Proximal, Cell Line, Transformed (PMID 39265716)
- [Palmitic Acid co-treated with Oleic Acid] results in decreased superoxide dismutase activity, in Hep G2 Cells (PMID 32976958)
- TERT protein inhibits the reaction [[Glucose co-treated with Palmitic Acid] results in decreased superoxide dismutase activity], in Kidney Tubules, Proximal, Cell Line, Transformed (PMID 39265716)
- [Palmitic Acid co-treated with Arsenic] affects taurine metabolic process, in Hep G2 Cells (PMID 33736254)
- [[Palmitic Acid co-treated with Arsenic] affects taurine metabolic process] which results in increased abundance of Taurine, in Hep G2 Cells (PMID 33736254)
- gardenin A inhibits the reaction [[Oleic Acid co-treated with Palmitic Acid] results in increased triglyceride biosynthetic process], in Hep G2 Cells (PMID 28351695)
- Ivermectin inhibits the reaction [Palmitic Acid results in increased triglyceride biosynthetic process], in Hep G2 Cells (PMID 30738135)
- [Oleic Acid co-treated with Palmitic Acid] results in increased triglyceride biosynthetic process, in Hep G2 Cells (PMID 28351695)
- [Oleic Acid co-treated with Palmitic Acid] results in increased triglyceride biosynthetic process, in Hepatocytes, Cell Line (PMID 30989312)
- [Oxygen deficiency results in increased triglyceride biosynthetic process] which results in increased abundance of Palmitic Acid, in Prostate, Cell Line, Tumor, Extracellular Vesicles (PMID 26087400)
- [Palmitic Acid co-treated with chlorantranilipole] results in increased triglyceride biosynthetic process, in Hep G2 Cells (PMID 30738135)
- [Palmitic Acid co-treated with cypermethrin] results in increased triglyceride biosynthetic process, in Hep G2 Cells (PMID 30738135)
- [Palmitic Acid co-treated with Ivermectin] results in decreased triglyceride biosynthetic process, in Hep G2 Cells (PMID 30738135)
- Palmitic Acid results in increased triglyceride biosynthetic process, in Hep G2 Cells (PMID 30738135)
- Permethrin promotes the reaction [Palmitic Acid results in increased triglyceride biosynthetic process], in Hep G2 Cells (PMID 30738135)
- Agmatine inhibits the reaction [[Palmitic Acid affects triglyceride metabolic process] which results in increased abundance of Triglycerides], in Microvessels, Endothelial Cells, Cell Line (PMID 35747990)
- decabromobiphenyl ether promotes the reaction [[[osteum co-treated with Palmitic Acid] affects triglyceride metabolic process] which results in increased abundance of Triglycerides], in Hep G2 Cells (PMID 34757160)
- Diosgenin inhibits the reaction [MTOR protein promotes the reaction [[[Oleic Acid co-treated with Palmitic Acid] affects triglyceride metabolic process] which results in increased abundance of Triglycerides]], in Hep G2 Cells (PMID 39536891)
- Diosgenin inhibits the reaction [[[Oleic Acid co-treated with Palmitic Acid] affects triglyceride metabolic process] which results in increased abundance of Triglycerides], in Hep G2 Cells (PMID 39536891)
- dorsomorphin inhibits the reaction [Agmatine inhibits the reaction [[Palmitic Acid affects triglyceride metabolic process] which results in increased abundance of Triglycerides]], in Microvessels, Endothelial Cells, Cell Line (PMID 35747990)
- dorsomorphin inhibits the reaction [nuciferine inhibits the reaction [[Palmitic Acid affects triglyceride metabolic process] which results in increased abundance of Triglycerides]], in Hep G2 Cells (PMID 35565866)
- Escin inhibits the reaction [[[Palmitic Acid co-treated with Oleic Acid] affects triglyceride metabolic process] which results in increased abundance of Triglycerides], in Hep G2 Cells (PMID 36905866)
- flavangenol inhibits the reaction [[Palmitic Acid results in increased triglyceride metabolic process] which results in increased abundance of Triglycerides], in Liver, Hep G2 Cells (PMID 22227333)
- ginkgolide B inhibits the reaction [[[Palmitic Acid co-treated with Oleic Acid] affects triglyceride metabolic process] which results in increased abundance of Triglycerides], in Hep G2 Cells (PMID 32976958)
- [Glucose co-treated with Palmitic Acid] affects triglyceride metabolic process, in Kidney Tubules, Proximal, Cell Line, Transformed (PMID 39265716)
- [[Glucose co-treated with Palmitic Acid] affects triglyceride metabolic process] which results in increased abundance of Triglycerides, in Kidney Tubules, Proximal, Cell Line, Transformed (PMID 39265716)
- intybin inhibits the reaction [[[[Palmitic Acid co-treated with Oleic Acid] results in increased abundance of Fatty Acids, Nonesterified] which affects triglyceride metabolic process] which results in increased abundance of Triglycerides], in Hep G2 Cells (PMID 36055749)
- isosilybin inhibits the reaction [[[Oleic Acid co-treated with Palmitic Acid] affects triglyceride metabolic process] which results in increased abundance of Triglycerides], in Hep G2 Cells (PMID 36347319)
- lactucin inhibits the reaction [[[[Palmitic Acid co-treated with Oleic Acid] results in increased abundance of Fatty Acids, Nonesterified] which affects triglyceride metabolic process] which results in increased abundance of Triglycerides], in Hep G2 Cells (PMID 36055749)
- MTOR protein inhibits the reaction [Diosgenin inhibits the reaction [[[Oleic Acid co-treated with Palmitic Acid] affects triglyceride metabolic process] which results in increased abundance of Triglycerides]], in Hep G2 Cells (PMID 39536891)
- MTOR protein promotes the reaction [[[Oleic Acid co-treated with Palmitic Acid] affects triglyceride metabolic process] which results in increased abundance of Triglycerides], in Hep G2 Cells (PMID 39536891)
- neohesperidin inhibits the reaction [[Palmitic Acid affects triglyceride metabolic process] which results in increased abundance of Triglycerides], in Hep G2 Cells (PMID 32759940)
- nuciferine inhibits the reaction [[Palmitic Acid affects triglyceride metabolic process] which results in increased abundance of Triglycerides], in Hep G2 Cells (PMID 35565866)
- [Oleic Acid co-treated with Palmitic Acid] affects triglyceride metabolic process, in Hepatocytes, Cells, Cultured (PMID 39423997)
- [Oleic Acid co-treated with Palmitic Acid] affects triglyceride metabolic process, in Hep G2 Cells (PMID 39536891)
- [[Oleic Acid co-treated with Palmitic Acid] affects triglyceride metabolic process] which results in increased abundance of Triglycerides, in Hep G2 Cells (PMID 36347319, 39536891)
- [[Oleic Acid co-treated with Palmitic Acid] affects triglyceride metabolic process] which results in increased abundance of Triglycerides, in Hepatocytes, Cells, Cultured (PMID 39423997)
- [osteum co-treated with Palmitic Acid] affects triglyceride metabolic process, in Hep G2 Cells (PMID 34757160)
- [[osteum co-treated with Palmitic Acid] affects triglyceride metabolic process] which results in increased abundance of Triglycerides, in Hep G2 Cells (PMID 34757160)
- Palmitic Acid affects triglyceride metabolic process, in Microvessels, Endothelial Cells, Cell Line (PMID 35747990)
- Palmitic Acid affects triglyceride metabolic process, in Hep G2 Cells (PMID 32759940)
- [Palmitic Acid affects triglyceride metabolic process] which results in increased abundance of Triglycerides, in Microvessels, Endothelial Cells, Cell Line (PMID 35747990)
- [Palmitic Acid affects triglyceride metabolic process] which results in increased abundance of Triglycerides, in Hep G2 Cells (PMID 32759940, 35565866)
- [Palmitic Acid co-treated with Oleic Acid] affects triglyceride metabolic process, in Hep G2 Cells (PMID 32976958, 36905866)
- [Palmitic Acid co-treated with Oleic Acid] affects triglyceride metabolic process, in Liver, Cell Line, Tumor (PMID 38117326)
- [[Palmitic Acid co-treated with Oleic Acid] affects triglyceride metabolic process] which results in increased abundance of Triglycerides, in Hep G2 Cells (PMID 32976958)
- [[Palmitic Acid co-treated with Oleic Acid] results in increased abundance of Fatty Acids, Nonesterified] which affects triglyceride metabolic process, in Hep G2 Cells (PMID 36055749)
- [[[Palmitic Acid co-treated with Oleic Acid] results in increased abundance of Fatty Acids, Nonesterified] which affects triglyceride metabolic process] which results in increased abundance of Triglycerides, in Hep G2 Cells (PMID 36055749)
- [[Palmitic Acid co-treated with Oleic Acid] results in increased triglyceride metabolic process] which results in increased abundance of Triglycerides, in Hep G2 Cells (PMID 36905866)
- [[Palmitic Acid deficiency co-treated with Oleic Acid] affects triglyceride metabolic process] which results in increased abundance of Triglycerides, in Liver, Cell Line, Tumor (PMID 38117326)
- Palmitic Acid inhibits the reaction [[Arsenic affects triglyceride metabolic process] which results in decreased abundance of Triglycerides], in Hep G2 Cells, Intracellular Space (PMID 33736254)
- [Palmitic Acid results in increased triglyceride metabolic process] which results in increased abundance of Triglycerides, in Liver, Hep G2 Cells (PMID 22227333)
- PPARGC1A protein affects the reaction [[[Glucose co-treated with Palmitic Acid] affects triglyceride metabolic process] which results in increased abundance of Triglycerides], in Kidney Tubules, Proximal, Cell Line, Transformed (PMID 39265716)
- procyanidin B1 inhibits the reaction [[Palmitic Acid results in increased triglyceride metabolic process] which results in increased abundance of Triglycerides], in Liver, Hep G2 Cells (PMID 22227333)
- SR18292 inhibits the reaction [neohesperidin inhibits the reaction [[Palmitic Acid affects triglyceride metabolic process] which results in increased abundance of Triglycerides]], in Hep G2 Cells (PMID 32759940)
- [Palmitic Acid co-treated with Arsenic] affects uridine metabolic process, in Hep G2 Cells (PMID 33736254)
- [[Palmitic Acid co-treated with Arsenic] affects uridine metabolic process] which results in decreased abundance of Uridine, in Hep G2 Cells (PMID 33736254)
- Palmitic Acid results in decreased wound healing, spreading of cells, in Liver, Cell Line, Tumor (PMID 28073184)
